MNXR182800: TrnRxn_cpd23945

Reaction: Ethyl hydrogen sulfate (MNXM511872) [side 1] = Ethyl hydrogen sulfate (MNXM511872) [side 2]
Mass and charge balanced. Transport between compartments.

The same reaction in each source database:
- ModelSEED rxn39196 (TrnRxn_cpd23945): ethyl sulfate [inside] = ethyl sulfate [outside]
